pitpnm3 (ZFIN:ZDB-GENE-030131-9216)
GO-CAM causal activity model. Organism: Danio rerio.

Annotated activities:
- pitpnm3 acts causally upstream of or within cerebellum vasculature development [mutant phenotype: PMID 30120215]